Pathway figure: The synthetic pathway and metabolism of melatonin and possible sites for some nutrients to influence on the synthesis
Paper: Dietary factors and fluctuating levels of melatonin. Katri Peuhkuri, et al. Food Nutr Res. 2012;56:10.3402/fnr.v56i0.17252. PMC3402070, F1
Automatic matches of the figure's words to Homo sapiens gene names (unchecked): TYRP1, TPH1, ASMT, AANAT, DDC, TDO2

Caption: The synthetic pathway and metabolism of melatonin and possible sites for some nutrients to influence on the synthesis. Enzymes are in underlined capital letters in italics. TRP, tryptophan; TPH, tryptophan hydroxylase; TDO, tryptophan dioxygenase; AADC, aromatic aminoacid decarboxylase; AANAT, arylalkylamone-N-acetyltransferase; HIOMT, hydroxyindole-O-methyltransferase; 6-SMT, 6-sulphatoxymelatonin; SAMe, S-adenosylmethionine.
